MNXR143917: menaquinol-cytochrome c reductase

Reaction: 2 PMF [side 1] + 2 an oxidized c-type cytochrome [side 2] + a menaquinol [side 1] = 2 PMF [side 2] + 2 a reduced c-type cytochrome [side 2] + a menaquinone [side 1]
Not balanced or not checked. Transport between compartments.
Compounds:
- PMF (MNXM01; mnx:PMF), H, charge 1, SMILES [H+]
- an oxidized c-type cytochrome (MNXM230; metacycM:Cytochromes-C-Oxidized), C34H32FeN4O4S2*2, charge -1, SMILES [*]SC(C)C1=C(C)C2=CC3=C(C(C)S[*])C(C)=C4C=C5C(C)=C(CCC(=O)[O-])C6=[N+]5[Fe-]5(N7C(=CC1=[N+]25)C(C)=C(CCC(=O)[O-])C7=C6)N43
- a menaquinol (MNXM736185; metacycM:Menaquinols), C16H17O2*, charge 0, SMILES [*]C/C(C)=C/CC1=C(C)C(O)=C2C=CC=CC2=C1O
- a reduced c-type cytochrome (MNXM731959; metacycM:Cytochromes-C-Reduced), C34H32FeN4O4S2*2, charge -2, SMILES [*]SC(C)C1=C(C)C2=CC3=C(C(C)S[*])C(C)=C4C=C5C(C)=C(CCC(=O)[O-])C6=[N+]5[Fe-2]5(N7C(=CC1=[N+]25)C(C)=C(CCC(=O)[O-])C7=C6)N43
- a menaquinone (MNXM732747; metacycM:Menaquinones), C16H15O2*, charge 0, SMILES [*]C/C(C)=C/CC1=C(C)C(=O)C2=CC=CC=C2C1=O
EC numbers: 7.1.1.8 (quinol--cytochrome-c reductase)

The same reaction in each source database:
- MetaCyc RXN-14107 (menaquinol-cytochrome c reductase; menaquinone:cytochrome c reductase): a menaquinol [inside] + 2 an oxidized c-type cytochrome [outside] + 2 H+ [inside] => a menaquinone [inside] + 2 a reduced c-type cytochrome [outside] + 4 H+ [outside]
